coenzyme Q10 (Homo sapiens): relations recorded in Recon X
These relations were computed from reaction records, so a cited paper may support only one of the underlying steps.

coenzyme Q10 is produced from 2-methylcrotonoyl-CoA(4-) [PMID 6401712]; 3-demethylubiquinone-10 [PMID 1965190, 7380842, 10777520, 11051212]; 3-methylbut-2-enoyl-CoA(4-) [PMID 3597357, 9214289]; L-proline [PMID 18506409]; S-adenosyl-L-methionine [PMID 1965190, 7380842, 10777520, 11051212]; crotonoyl-CoA(4-) [PMID 3081514]; ubiquinol-10 [PMID 3081514, 3597357, 6401712, 9214289, 9223282, 18506409].
coenzyme Q10 is used to produce (E)-hexadec-2-enoyl-CoA(4-) [PMID 1774065, 3597357, 6240978, 7876265, 17603022]; 2-methylcrotonoyl-CoA(4-) [PMID 6401712]; 3-methylbut-2-enoyl-CoA(4-) [PMID 3597357, 9214289]; FAD; L-proline [PMID 18506409]; acryloyl-CoA(4-) [PMID 3597357, 4062874, 10502673]; crotonoyl-CoA(4-) [PMID 1774065, 3081514, 3597357, 6240978, 7876265, 17603022]; fumarate(2-) [PMID 2843227, 8682198, 14249115, 14946179, 15652751, 15987702 and 8 more]; methacrylyl-CoA [PMID 3597357, 6401712, 6874697, 12855692]; trans-dec-2-enoyl-CoA(4-) [PMID 1774065, 3597357, 6240978, 7876265, 17603022]; trans-dodec-2-enoyl-CoA(4-) [PMID 1774065, 3597357, 6240978, 7876265, 17603022]; trans-hex-2-enoyl-CoA [PMID 1774065, 3597357, 6240978, 7876265, 17603022]; trans-oct-2-enoyl-CoA [PMID 1774065, 3597357, 6240978, 7876265, 17603022]; trans-tetradec-2-enoyl-CoA(4-) [PMID 1774065, 3597357, 6240978, 7876265, 17603022]; ubiquinol-10 [PMID 1774065, 2843227, 3081514, 3597357, 4062874, 6240978 and 26 more].
coenzyme Q10 reacts with 1-pyrroline-5-carboxylate [PMID 18506409]; 2-methylbutanoyl-CoA(4-) [PMID 6401712]; butyryl-CoA(4-) [PMID 1774065, 3597357, 6240978, 7876265, 17603022]; decanoyl-CoA(4-) [PMID 1774065, 3597357, 6240978, 7876265, 17603022]; glutaryl-CoA(5-) [PMID 3081514]; hexanoyl-CoA [PMID 1774065, 3597357, 6240978, 7876265, 17603022]; isobutyryl-CoA(4-) [PMID 3597357, 6401712, 6874697, 12855692]; isovaleryl-CoA(4-) [PMID 3597357, 9214289]; lauroyl-CoA(4-) [PMID 1774065, 3597357, 6240978, 7876265, 17603022]; myristoyl-CoA(4-) [PMID 1774065, 3597357, 6240978, 7876265, 17603022]; octanoyl-CoA(4-) [PMID 1774065, 3597357, 6240978, 7876265, 17603022]; palmitoyl-CoA(4-) [PMID 1774065, 3597357, 6240978, 7876265, 17603022]; propionyl-CoA(4-) [PMID 3597357, 4062874, 10502673]; succinate(2-) [PMID 2843227, 8682198, 14249115, 14946179, 15652751, 15987702 and 8 more].